Human-GEM: Sphingolipid metabolism
Organism: Homo sapiens
123 reactions and 118 genes.

1. Palmitoyl-CoA:L-serine C-palmitoyltransferase (decarboxylating), EC 2.3.1.50
   H+ + palmitoyl-CoA + serine -> 3-dehydrosphinganine + CO2 + CoA  (cytosol)
   Genes: SPTLC1 and SPTLC2 and SPTLC3
   Evidence: PMID 17023427, 9363775, 17331073, 11242114, 10722674, 12704216, 1317856
   Rhea 14761; KEGG R01281; MetaNetX MNXR188842

2. Sphinganine:NADP+ 3-oxidoreductase, EC 1.1.1.102
   3-dehydrosphinganine + H+ + NADPH -> NADP+ + sphinganine  (cytosol)
   Genes: KDSR
   Evidence: PMID 15328338, 1317856
   Rhea 22642; KEGG R02978; MetaNetX MNXR94866

3. ATP:sphinganine 1-phosphotransferase, EC 2.7.1.91
   ATP + sphinganine -> ADP + H+ + sphinganine-1-phosphate  (cytosol)
   Genes: SPHK2 or DBP or SPHK1
   Evidence: PMID 10947957, 10751414, 10802064, 11410609, 2061324
   Rhea 15465; KEGG R02976; MetaNetX MNXR188848

4. 3-sn-phosphatidate phosphohydrolase, EC 3.1.3.4
   H2O + sphinganine-1-phosphate -> Pi + sphinganine  (cytosol)
   Genes: PLPP1 or PLPP2 or PLPP3
   Evidence: PMID 12411432, 12815058, 7575445
   Rhea 27514; KEGG R06520; MetaNetX MNXR188830

5. sphingosine N-acyltransferase (sphinganine), EC 2.3.1.24
   sphinganine + acyl-CoA pool -> CoA + dihydroceramide pool + H+  (cytosol)
   Genes: CERS4 or CERS5 or CERS2 or CERS3 or CERS6 or CERS1
   Evidence: PMID 16793762, 16100120, 18165233, 1317856, 9655376

6. dihydroceramide,ferrocytochrome b5:oxygen oxidoreductase (C4-hydroxylating), EC 1.14.-.-
   dihydroceramide pool + H+ + NADPH + O2 -> H2O + NADP+ + phytoceramide pool  (cytosol)
   Genes: DEGS1 or DEGS2
   Evidence: PMID 15063729
   KEGG R06526

7. Phytoceramide amidohydrolase, EC 3.5.1.23
   H2O + phytoceramide pool -> phytosphingosine + fatty acid pool  (cytosol)
   Genes: ACER3 or ASAH1 or ACER1 or ACER2 or ASAH2
   Evidence: PMID 11356846
   KEGG R06528

8. Sphingosine Kinase 1, EC 2.7.1.91
   ATP + phytosphingosine -> ADP + H+ + Phytosphingosine-1-Phosphate  (cytosol)
   Genes: SPHK1
   Rhea 33563; MetaNetX MNXR146439

9. Sphingosine-1-Phosphate Lyase 1 (Phytosphingosine-1-Phosphate, Cytosol)
   Phytosphingosine-1-Phosphate -> ethanolamine-phosphate + 2-Hydroxyhexadecanal  (cytosol)

10. Sphinganine-1-phosphate pamlmitaldehyde-lyase, EC 4.1.2.27
   ethanolamine-phosphate + hexadecanal -> sphinganine-1-phosphate  (cytosol)
   Genes: SGPL1
   Evidence: PMID 8558101, 11018465, 2061324, 5432798
   Rhea 18593; KEGG R02464; MetaNetX MNXR188844

11. N-acylsphingosine amidohydrolase, EC 3.5.1.23
   dihydroceramide pool + H2O <-> sphinganine + fatty acid pool  (cytosol)
   Genes: ACER3 or ASAH1 or ACER1 or ACER2 or ASAH2
   Evidence: PMID 12133002, 4475632, 5810070
   KEGG R06518

12. delta 4-desaturase, sphingolipid (dihydroceramide pool, NADPH), EC 1.14.-.-
   dihydroceramide pool + H+ + NADPH + O2 -> ceramide pool + 2 H2O + NADP+  (cytosol)
   Genes: DEGS1 or DEGS2
   Evidence: PMID 11937514, 9188692, 16137923, 9312549, 9677340, 8449895, 10880336, 10722759
   MetaNetX MNXR103716

13. ceramide:phosphatidylcholine cholinephosphotransferase, EC 2.7.8.27
   ceramide pool + PC-LD pool -> 1,2-diacylglycerol-LD-PC pool + SM pool  (cytosol)
   Genes: SGMS2 or SGMS1
   Evidence: PMID 17449912, 14685263, 19233134, 4339164, 4817756, 17982138
   KEGG R08969

14. Sphingomyelin cholinephosphohydrolase, EC 3.1.4.12
   H2O + SM pool -> ceramide pool + H+ + phosphocholine  (cytosol)
   Genes: SMPD3 or SMPD2 or SMPD4 or SMPD1 or ENPP7
   Evidence: PMID 10823942, 12885774, 37279
   KEGG R02541

15. acyl-CoA:sphingosine N-acyltransferase, EC 2.3.1.24
   ceramide pool + CoA + H+ -> sphingosine + acyl-CoA pool  (cytosol)
   Genes: CERS4 or CERS5 or CERS2 or CERS3 or CERS6 or CERS1
   Evidence: PMID 17713573, 1317856, 9655376
   KEGG R01496

16. ATP:sphingosine 1-phosphotransferase, EC 2.7.1.91
   ATP + sphingosine -> ADP + H+ + sphingosine-1-phosphate  (cytosol)
   Genes: SPHK2 or DBP or SPHK1
   Evidence: PMID 10947957, 10751414, 10802064, 11410609, 2061324
   Rhea 35847; KEGG R01926; MetaNetX MNXR195578

17. 3-sn-phosphatidate phosphohydrolase, EC 3.1.3.4
   H2O + sphingosine-1-phosphate -> Pi + sphingosine  (cytosol)
   Genes: PLPP1 or LPIN2 or LPIN3 or PLPP2 or PLPP3 or SGPP2
   Evidence: PMID 9705349
   Rhea 27518; KEGG R06521; MetaNetX MNXR195570

18. sphingosine-1-phosphate palmitaldehyde-lyase (phosphoethanolamine-forming), EC 4.1.2.27
   sphingosine-1-phosphate -> ethanolamine-phosphate + hexadecenal  (cytosol)
   Genes: SGPL1
   Evidence: PMID 18558101, 11018465, 2061324, 5432798
   Rhea 33507; KEGG R06516; MetaNetX MNXR198560

19. hexadecanal:NADP+ delta2-oxidoreductase, EC 1.3.1.27
   H+ + hexadecenal + NADPH -> hexadecanal + NADP+  (cytosol)
   Rhea 12444; KEGG R02463; MetaNetX MNXR197798

20. ATP:ceramide 1-phosphotransferase, EC 2.7.1.138
   ATP + ceramide pool -> ADP + ceramide-1P pool + H+  (cytosol)
   Genes: CERK
   Evidence: PMID 11956206
   KEGG R01495

21. 3-sn-phosphatidate phosphohydrolase, EC 3.1.3.4
   ceramide-1P pool + H2O -> ceramide pool + Pi  (cytosol)
   Genes: PLPP1 or PLPPR2 or PLPPR4 or PLPPR3 or LPIN3 or LPIN1 or PLPP2 or PLPP5 or PLPP3 or PLPP4
   Evidence: PMID 8403799
   KEGG R06522

22. UDP-glucose:N-acylsphingosine D-glucosyltransferase, EC 2.4.1.80
   ceramide pool + UDP-glucose -> glucosylceramide pool + H+ + UDP  (cytosol)
   Genes: UGCG
   Evidence: PMID 10856719
   KEGG R01497

23. D-Glucosyl-N-acylsphingosine glucohydrolase, EC 3.2.1.45
   glucosylceramide pool + H2O -> ceramide pool + glucose  (cytosol)
   Genes: GBA2 or GBA1 or GBA3
   Evidence: PMID 12133002, 4475632, 5810070
   KEGG R01498

24. Ceramide Diffusion
   ceramide pool [extracellular] <-> ceramide pool [cytosol]

25. SM pool hydrolysis
   H2O + SM pool -> sphingosylphosphorylcholine + fatty acid pool  (cytosol)

26. sphingomyelin phosphodiesterase (sphingosylphosphorylcholine), EC 3.1.4.12
   H2O + sphingosylphosphorylcholine -> H+ + phosphocholine + sphingosine  (cytosol)
   Genes: SMPD3 or SMPD2 or SMPD4 or SMPD1 or ENPP7

27. delta 4-desaturase, sphingolipid (dihydroceramide pool, NADP+)
   dihydroceramide pool + NADP+ -> ceramide pool + H+ + NADPH  (cytosol)
   Genes: DEGS1 or DEGS2
   MetaNetX MNXR97385

28. delta 4-desaturase, sphingolipid (dihydroceramide pool, FAD)
   dihydroceramide pool + FAD -> ceramide pool + FADH2  (cytosol)
   Genes: DEGS1 or DEGS2
   MetaNetX MNXR97387

29. dihydroceramide pool desaturation
   dihydroceramide pool + H+ + NADH + O2 -> ceramide pool + 2 H2O + NAD+  (cytosol)
   Evidence: PMID 10722759, 10880336, 11937514, 8449895
   MetaNetX MNXR103716

30. Sphingolipid C-4 Hydroxylase (Des2)
   dihydroceramide pool + H+ + NADPH + O2 -> H2O + NADP+ + Phytoceramide  (cytosol)
   Genes: DEGS2

31. ceramide cholinephosphotransferase (CDP-choline), EC 2.7.8.3
   CDP-choline + ceramide pool <-> CMP + H+ + SM pool  (endoplasmic reticulum)
   Evidence: PMID 10856719, 13610834

32. 3-sn-phosphatidate phosphohydrolase, EC 3.1.3.4
   H2O + sphingosine-1-phosphate -> Pi + sphingosine  (extracellular)
   Genes: PLPP1 or PLPP2 or PLPP3
   Evidence: PMID 9705349
   Rhea 27518; KEGG R06521; MetaNetX MNXR195570

33. glucosylceramide pool to LacCer pool conversion, EC 2.4.1.-
   glucosylceramide pool + UDP-galactose -> H+ + LacCer pool + UDP  (Golgi apparatus)
   Genes: B3GNT3
   KEGG R03354; MetaNetX MNXR96197

34. alpha 1,4-galactosyltransferase (P blood group) (LacCer pool), EC 2.4.1.228
   LacCer pool + UDP-galactose -> globotriaosylceramide + H+ + UDP  (Golgi apparatus)
   Genes: A4GALT
   KEGG R05960; MetaNetX MNXR95128

35. beta-1,3-N-acetylgalactosaminyltransferase 1 (globoside blood group), EC 2.4.1.79
   globotriaosylceramide + UDP-N-acetyl-D-galactosamine -> globoside + H+ + UDP  (Golgi apparatus)
   Genes: B3GALNT1
   KEGG R05962; MetaNetX MNXR96155

36. beta-1,3-galactosyltransferase (globoside), EC 2.4.1.-
   globoside + UDP-galactose -> galactosylgloboside + H+ + UDP  (Golgi apparatus)
   Genes: B3GALT5
   Rhea 41997; MetaNetX MNXR190418

37. UDP-GlcNAc:betaGal beta-1,3-N-acetylglucosaminyltransferase (G00097), EC 2.4.1.-
   galactosylgloboside + UDP-N-acetylglucosamine -> glcnac-gal-globoside + H+ + UDP  (Golgi apparatus)
   Genes: B3GNT3
   MetaNetX MNXR96188

38. glcnac-gal-globoside to gal-glcnac-gal-globoside conversion, EC 2.4.1.-
   glcnac-gal-globoside + UDP-galactose -> gal-glcnac-gal-globoside + H+ + UDP  (Golgi apparatus)
   MetaNetX MNXR96190

39. beta-galactoside alpha-2,3-sialyltransferase (galactosylgloboside to sialyl-galactosylgloboside), EC 2.4.3.4
   CMP-N-acetylneuraminate + galactosylgloboside -> CMP + H+ + sialyl-galactosylgloboside  (Golgi apparatus)
   Genes: ST3GAL1 or ST3GAL4 or ST3GAL2
   MetaNetX MNXR104389

40. ST6 N-acetylgalactosaminide alpha-2,6-sialyltransferase (sialyl-galactosylgloboside to sialyl(1,3)-sialyl(2,6)-galactosylgloboside), EC 2.4.99.-
   CMP-N-acetylneuraminate + sialyl-galactosylgloboside -> CMP + H+ + sialyl(1,3)-sialyl(2,6)-galactosylgloboside  (Golgi apparatus)
   Genes: ST6GALNAC2
   MetaNetX MNXR104555

41. ST6 N-acetylgalactosaminide alpha-2,6-sialyltransferase (sialyl-galactosylgloboside to sialyl(2,3)-sialyl(2,6)-galactosylgloboside), EC 2.4.99.-
   CMP-N-acetylneuraminate + sialyl-galactosylgloboside -> CMP + H+ + sialyl(2,3)-sialyl(2,6)-galactosylgloboside  (Golgi apparatus)
   Genes: ST6GALNAC2
   MetaNetX MNXR104557

42. ST8 alpha-N-acetyl-neuraminide alpha-2,8-sialyltransferase (sialyl-galactosylgloboside), EC 2.4.3.8
   CMP-N-acetylneuraminate + sialyl-galactosylgloboside -> CMP + disialylgalactosylgloboside + H+  (Golgi apparatus)
   Genes: ST8SIA1
   MetaNetX MNXR104576

43. type 1 galactoside alpha-(1,2)-fucosyltransferase (galactosylgloboside to fucosyl-galactosylgloboside), EC 2.4.1.69
   galactosylgloboside + GDP-L-fucose -> fucosyl-galactosylgloboside + GDP + H+  (Golgi apparatus)
   Genes: FUT1 or FUT2
   MetaNetX MNXR99719

44. globoside alpha-N-acetylgalactosaminyltransferase to alpha-GalNAc-globoside, EC 2.4.1.88
   globoside + UDP-N-acetyl-D-galactosamine -> alpha-GalNAc-globoside + H+ + UDP  (Golgi apparatus)
   Genes: GBGT1
   MetaNetX MNXR100055

45. globotriaosylceramide to galthcrm heparan sulfate conversion, EC 2.4.1.-
   globotriaosylceramide + UDP-galactose -> galthcrm heparan sulfate + H+ + UDP  (Golgi apparatus)
   MetaNetX MNXR96185

46. galactosyltransferase (galthcrm heparan sulfate), EC 2.4.1.-
   galthcrm heparan sulfate + UDP-galactose -> galgalthcrm heparan sulfate + H+ + UDP  (Golgi apparatus)
   MetaNetX MNXR96186

47. galactosyltransferase (galgalthcrm heparan sulfate), EC 2.4.1.-
   galgalthcrm heparan sulfate + UDP-galactose -> galgalgalthcrm heparan sulfate + H+ + UDP  (Golgi apparatus)
   MetaNetX MNXR96187

48. beta-1,4-N-acetyl-galactosaminyltransferase (LacCer pool), EC 2.4.1.92
   LacCer pool + UDP-N-acetyl-D-galactosamine -> GA2 + H+ + UDP  (Golgi apparatus)
   Genes: B4GALNT1
   Evidence: PMID 1601877, 8702839
   KEGG R05938

49. beta-1,3-galactosyltransferase (GA2), EC 2.4.1.62
   GA2 + UDP-galactose -> GA1 + H+ + UDP  (Golgi apparatus)
   Genes: B3GALT4
   KEGG R05956; MetaNetX MNXR190008

50. beta-galactoside alpha-2,3-sialyltransferase (GA1), EC 2.4.3.4
   CMP-N-acetylneuraminate + GA1 -> CMP + GM1b + H+  (Golgi apparatus)
   Genes: ST3GAL1 or ST3GAL4 or ST3GAL2
   KEGG R05957; MetaNetX MNXR188866

51. ST6 N-acetylgalactosaminide alpha-2,6-sialyltransferase (GM1b to GD1alpha), EC 2.4.99.-, 2.4.3.7
   CMP-N-acetylneuraminate + GM1b -> CMP + GD1alpha + H+  (Golgi apparatus)
   Genes: ST6GALNAC5 or ST6GALNAC4 or ST6GALNAC6 or ST6GALNAC3
   MetaNetX MNXR104571

52. ST6 N-acetylgalactosaminide alpha-2,6-sialyltransferase (GD1alpha), EC 2.4.99.-
   CMP-N-acetylneuraminate + GD1alpha -> CMP + GT1aalpha + H+  (Golgi apparatus)
   Genes: ST6GALNAC2
   MetaNetX MNXR104563

53. ST6 N-acetylgalactosaminide alpha-2,6-sialyltransferase (GT1aalpha), EC 2.4.99.-
   CMP-N-acetylneuraminate + GT1aalpha -> CMP + GQ1balpha + H+  (Golgi apparatus)
   Genes: ST6GALNAC2
   MetaNetX MNXR104565

54. ST8 alpha-N-acetyl-neuraminide alpha-2,8-sialyltransferase (GM1b), EC 2.4.99.-
   CMP-N-acetylneuraminate + GM1b -> CMP + GD1c + H+  (Golgi apparatus)
   Genes: ST8SIA5
   Evidence: PMID 9199191
   KEGG R05958; MetaNetX MNXR104586

55. ST6 N-acetylgalactosaminide alpha-2,6-sialyltransferase (GA2), EC 2.4.99.-
   CMP-N-acetylneuraminate + GA2 -> CMP + GM2alpha + H+  (Golgi apparatus)
   Genes: ST6GALNAC2
   MetaNetX MNXR104559

56. GM2alpha to GM1alpha conversion, EC 2.4.1.-
   GM2alpha + UDP-galactose -> GM1alpha + H+ + UDP  (Golgi apparatus)
   MetaNetX MNXR96193

57. ST6 N-acetylgalactosaminide alpha-2,6-sialyltransferase (GM1alpha), EC 2.4.99.-
   CMP-N-acetylneuraminate + GM1alpha -> CMP + GD1beta + H+  (Golgi apparatus)
   Genes: ST6GALNAC2
   MetaNetX MNXR104561

58. ST3 beta-galactoside alpha-2,3-sialyltransferase (LacCer pool), EC 2.4.3.9
   CMP-N-acetylneuraminate + LacCer pool -> CMP + GM3 + H+  (Golgi apparatus)
   Genes: ST3GAL5
   KEGG R05937; MetaNetX MNXR104391

59. ST8 alpha-N-acetyl-neuraminide alpha-2,8-sialyltransferase (GM3), EC 2.4.3.8
   CMP-N-acetylneuraminate + GM3 -> CMP + GD3 + H+  (Golgi apparatus)
   Genes: ST8SIA1
   KEGG R05940; MetaNetX MNXR104578

60. ST8 alpha-N-acetyl-neuraminide alpha-2,8-sialyltransferase (GD3), EC 2.4.99.-
   CMP-N-acetylneuraminate + GD3 -> CMP + GT3 + H+  (Golgi apparatus)
   Genes: ST8SIA5
   Evidence: PMID 9199191
   KEGG R05947; MetaNetX MNXR104580

61. beta-1,4-N-acetyl-galactosaminyltransferase (GT3), EC 2.4.1.92
   GT3 + UDP-N-acetyl-D-galactosamine -> GT2 + H+ + UDP  (Golgi apparatus)
   Genes: B4GALNT1
   KEGG R05952; MetaNetX MNXR99982

62. beta-1,3-galactosyltransferase (GT2), EC 2.4.1.62
   GT2 + UDP-galactose -> GT1c + H+ + UDP  (Golgi apparatus)
   Genes: B3GALT4
   KEGG R05953; MetaNetX MNXR96163

63. ST6 N-acetylgalactosaminide alpha-2,6-sialyltransferase (GT1c), EC 2.4.3.8
   CMP-N-acetylneuraminate + GT1c -> CMP + GQ1c + H+  (Golgi apparatus)
   Genes: ST6GALNAC2
   KEGG R05954; MetaNetX MNXR104567

64. ST8 alpha-N-acetyl-neuraminide alpha-2,8-sialyltransferase (GQ1c to GP1c), EC 2.4.99.-
   CMP-N-acetylneuraminate + GQ1c -> CMP + GP1c + H+  (Golgi apparatus)
   Genes: ST8SIA5
   Evidence: PMID 1606358
   MetaNetX MNXR104569

65. ST8 alpha-N-acetyl-neuraminide alpha-2,8-sialyltransferase (GQ1c to GP1calpha), EC 2.4.99.-
   CMP-N-acetylneuraminate + GQ1c -> CMP + GP1calpha + H+  (Golgi apparatus)
   Genes: ST8SIA5
   MetaNetX MNXR104588

66. GT3 9-O-acetylation, EC 2.3.1.-
   acetyl-CoA + GT3 -> 9-O-acetylated-GT3 + CoA  (Golgi apparatus)
   Genes: CASD1
   MetaNetX MNXR100038
   Note: CASD1 is shown on GD3 (PMID:20947662); GT3 is assumed to be acetylated alike.

67. beta-1,4-N-acetyl-galactosaminyltransferase (GD3), EC 2.4.1.92
   GD3 + UDP-N-acetyl-D-galactosamine -> GD2 + H+ + UDP  (Golgi apparatus)
   Genes: B4GALNT1
   KEGG R05946; MetaNetX MNXR99980

68. beta-1,3-galactosyltransferase (GD2), EC 2.4.1.62
   GD2 + UDP-galactose -> GD1b + H+ + UDP  (Golgi apparatus)
   Genes: B3GALT4
   KEGG R05948; MetaNetX MNXR96161

69. beta-galactoside alpha-2,3-sialyltransferase (GD1b), EC 2.4.3.4
   CMP-N-acetylneuraminate + GD1b -> CMP + GT1b + H+  (Golgi apparatus)
   Genes: ST3GAL1 or ST3GAL4 or ST3GAL2
   KEGG R05949; MetaNetX MNXR104547

70. ST6 N-acetylgalactosaminide alpha-2,6-sialyltransferase (GT1b), EC 2.4.99.-
   CMP-N-acetylneuraminate + GT1b -> CMP + GQ1balpha + H+  (Golgi apparatus)
   Genes: ST6GALNAC6
   KEGG R05951; MetaNetX MNXR104574

71. ST8 alpha-N-acetyl-neuraminide alpha-2,8-sialyltransferase (GT1b), EC 2.4.99.-
   CMP-N-acetylneuraminate + GT1b -> CMP + GQ1b + H+  (Golgi apparatus)
   Genes: ST8SIA5
   Evidence: PMID 9199191
   KEGG R05950; MetaNetX MNXR104582

72. GD3 9-O-acetylation, EC 2.3.1.-
   acetyl-CoA + GD3 -> 9-O-acetylated-GD3 + CoA  (Golgi apparatus)
   Genes: CASD1
   MetaNetX MNXR100036
   Note: Lumped: CASD1 acetylates CMP-Neu5Ac in vitro (EC 2.3.1.45, PMID:26169044). Rhea writes the ganglioside reaction with the 7-O-acetyl product (RHEA:79499), the model with the 9-O-acetyl one.

73. beta-1,4-N-acetyl-galactosaminyltransferase (GM3), EC 2.4.1.92
   GM3 + UDP-N-acetyl-D-galactosamine -> GM2 + H+ + UDP  (Golgi apparatus)
   Genes: B4GALNT1
   KEGG R05939; MetaNetX MNXR99978

74. beta-1,3-galactosyltransferase (GM2), EC 2.4.1.62
   GM2 + UDP-galactose -> GM1 + H+ + UDP  (Golgi apparatus)
   Genes: B3GALT4
   KEGG R05941; MetaNetX MNXR148849

75. beta-galactoside alpha-2,3-sialyltransferase (GM1), EC 2.4.3.4
   CMP-N-acetylneuraminate + GM1 -> CMP + GD1a + H+  (Golgi apparatus)
   Genes: ST3GAL1 or ST3GAL4 or ST3GAL2
   KEGG R05942; MetaNetX MNXR104545

76. ST6 N-acetylgalactosaminide alpha-2,6-sialyltransferase (GD1a), EC 2.4.99.-
   CMP-N-acetylneuraminate + GD1a -> CMP + GT1aalpha + H+  (Golgi apparatus)
   Genes: ST6GALNAC6
   KEGG R05945; MetaNetX MNXR104573

77. ST8 alpha-N-acetyl-neuraminide alpha-2,8-sialyltransferase (GD1a to GT1a), EC 2.4.99.-
   CMP-N-acetylneuraminate + GD1a -> CMP + GT1a + H+  (Golgi apparatus)
   Genes: ST8SIA5
   Evidence: PMID 9199191
   KEGG R05943; MetaNetX MNXR104584

78. alpha-N-acetylgalactosaminidase (alpha-GalNAc-globoside), EC 3.2.1.49
   alpha-GalNAc-globoside + H2O -> globoside + N-acetylgalactosamine  (lysosome)
   Genes: NAGA
   Evidence: PMID 1418679
   Rhea 48413; KEGG R05966

79. galactose-3-O-sulfotransferase (D-galactosyl-N-acylsphingosine), EC 2.8.2.11
   D-galactosyl-N-acylsphingosine + PAPS -> H+ + PAP + sulfatide galactocerebroside  (Golgi apparatus)
   Genes: GAL3ST1
   MetaNetX MNXR99924

80. arylsulfatase A (sulfatide galactocerebroside), EC 3.1.6.8
   H2O + sulfatide galactocerebroside -> D-galactosyl-N-acylsphingosine + H+ + sulfate  (lysosome)
   Genes: ARSA
   MetaNetX MNXR95959

81. D-galactosyl-N-acylsphingosine galactohydrolase, EC 3.2.1.46
   D-galactosyl-N-acylsphingosine + H2O -> ceramide pool + galactose  (lysosome)
   Genes: GALC
   KEGG R03617

82. N-Acylsphingosine amidohydrolase, EC 3.5.1.23
   ceramide pool + H2O -> sphingosine + fatty acid pool  (lysosome)
   Genes: ASAH1
   KEGG R01494; MetaNetX MNXR138063

83. 3'-Phosphoadenylylsulfate:digalactosylceramide 3'-sulfotransferase, EC 2.8.2.11
   digalactosylceramide + PAPS -> digalactosylceramidesulfate + H+ + PAP  (Golgi apparatus)
   Genes: GAL3ST1
   KEGG R05105

84. Digalactosylceramide galactohydrolase, EC 3.2.1.22
   digalactosylceramide + H2O -> D-galactosyl-N-acylsphingosine + galactose  (lysosome)
   Genes: GLA
   KEGG R04019; MetaNetX MNXR100150

85. 3-sn-phosphatidate phosphohydrolase, EC 3.1.3.-
   H2O + sphinganine-1-phosphate -> Pi + sphinganine  (endoplasmic reticulum)
   Genes: SGPP1
   Rhea 27514; KEGG R06520; MetaNetX MNXR188830

86. 3-sn-phosphatidate phosphohydrolase, EC 3.1.3.-
   H2O + sphingosine-1-phosphate -> Pi + sphingosine  (endoplasmic reticulum)
   Genes: SGPP1
   Rhea 27518; KEGG R06521; MetaNetX MNXR195570

87. Sphinganine-1-phosphate pamlmitaldehyde-lyase, EC 4.1.2.27
   sphinganine-1-phosphate -> ethanolamine-phosphate + hexadecanal  (endoplasmic reticulum)
   Genes: SGPL1
   Rhea 18593; KEGG R02464; MetaNetX MNXR188844

88. sphingosine-1-phosphate lyase (sphingosine-1-phosphate), EC 4.1.2.27
   H2O + sphingosine-1-phosphate -> ethanolamine-phosphate + H+ + palmitate  (endoplasmic reticulum)
   Genes: SGPL1
   MetaNetX MNXR104366

89. UDP-glucose:N-acylsphingosine D-glucosyltransferase, EC 2.4.1.80
   ceramide pool + UDP-glucose -> glucosylceramide pool + H+ + UDP  (endoplasmic reticulum)
   Genes: UGCG
   KEGG R01497; MetaNetX MNXR143434

90. glucosylceramide pool to LacCer pool conversion, EC 2.4.1.-
   glucosylceramide pool + UDP-galactose -> H+ + LacCer pool + UDP  (endoplasmic reticulum)
   Genes: GLT8D1 or B4GALT7 or PIGV or B4GALT1 or GALNT7 or B4GALT2 or A4GNT or B4GALT6 or PIGZ or GLT8D2 or B4GALT4 or GCNT7 or STT3A or B4GALNT3 or PIGM or GBGT1 or B3GNT7 or B4GALT5 or B4GALT3 or B3GALT2 or B3GALNT2 or STT3B or B4GALNT2 or B3GALT1 or B3GNT4 or B3GNT5 or B3GNT8 or B3GNT3 or B4GALNT4 or B3GALT5 or B3GLCT or POFUT4 or GLT6D1 or B3GNT9 or ALG1L2
   Evidence: PMID 10856719
   KEGG R03354

91. Beta-Galactosidase, Lysosomal
   H2O + Ganglioside Gm1 -> galactose + GM2  (lysosome)
   Genes: CTSA or GALNS or GLB1 or GM2A or PSAP or NEU1

92. Hexosaminidase A, Lysosomal, EC 3.2.1.52
   GM2 + H2O -> GM3 + N-acetylgalactosamine  (lysosome)
   Genes: HEXB and GM2A and HEXA

93. Beta-Galactosidase, Lysosomal, EC 3.2.1.23
   GA1 + H2O -> GA2 + galactose  (lysosome)
   Genes: CTSA or GALNS or GLB1 or GM2A or PSAP or NEU1

94. beta-N-acetylhexosaminidase (GA2), EC 3.2.1.52
   GA2 + H2O -> LacCer pool + N-acetylgalactosamine  (lysosome)
   Genes: HEXB and GM2A

95. beta-D-Galactosyl-1,4-beta-D-glucosylceramide galactohydrolase, EC 3.2.1.23
   H2O + LacCer pool -> galactose + glucosylceramide pool  (lysosome)
   Genes: LCT and GLB1L and GLB1 and TMPPE
   KEGG R03355

96. Beta-Galactosidase, Lysosomal, EC 3.2.1.23
   GD1b + H2O -> galactose + GD2  (lysosome)
   Genes: GLB1

97. Hexosaminidase A, Lysosomal, EC 3.2.1.52
   GD2 + H2O -> GD3 + N-acetylgalactosamine  (lysosome)
   Genes: HEXB and HEXA
   MetaNetX MNXR158150

98. Beta-Galactosidase Lysosomal, EC 3.2.1.23
   GM1alpha + H2O -> galactose + GM2alpha  (lysosome)
   Genes: GLB1

99. Sialidase, Cytosol (Neu2), EC 3.2.1.18
   GD1a + H2O -> N-acetylneuraminate + Ganglioside Gm1  (cytosol)
   Genes: NEU2

100. Sialidase, Cytosol (Neu2), EC 3.2.1.18
   H2O + Ganglioside Gm1 -> GA1 + N-acetylneuraminate  (cytosol)
   Genes: NEU2

101. Sialidase, Cytosol (Neu2), EC 3.2.1.18
   GD1b + H2O -> N-acetylneuraminate + Ganglioside Gm1  (cytosol)
   Genes: NEU2

102. Sialidase, Plasma Membrane (Neu3)
   GD1c + H2O -> GM1b + N-acetylneuraminate  (extracellular)

103. Sialidase, Plasma Membrane (Neu3), EC 3.2.1.18
   GM1b + H2O -> GA1 + N-acetylneuraminate  (extracellular)
   Genes: NEU3

104. Sialidase, Plasma Membrane (Neu3), EC 3.2.1.18
   GD1a + H2O -> N-acetylneuraminate + Ganglioside Gm1  (extracellular)
   Genes: NEU3

105. Sialidase, Plasma Membrane (Neu3), EC 3.2.1.18
   GQ1b + H2O -> GT1b + N-acetylneuraminate  (extracellular)
   Genes: NEU3
   MetaNetX MNXR158383

106. Sialidase, Plasma Membrane (Neu3), EC 3.2.1.18
   GT1b + H2O -> GD1b + N-acetylneuraminate  (extracellular)
   Genes: NEU3

107. Sialidase, Plasma Membrane (Neu3), EC 3.2.1.18
   GD1b + H2O -> N-acetylneuraminate + Ganglioside Gm1  (extracellular)
   Genes: NEU3

108. Sialidase, Plasma Membrane (Neu3), EC 3.2.1.18
   GD2 + H2O -> GM2 + N-acetylneuraminate  (extracellular)
   Genes: NEU3

109. Hexosaminidase A, Plasma Membrane, EC 3.2.1.52
   GM2 + H2O -> GM3 + N-acetylgalactosamine  (extracellular)
   Genes: HEXB and GM2A and HEXA

110. Sialidase, Plasma Membrane (Neu3), EC 3.2.1.18
   GM3 + H2O -> LacCer pool + N-acetylneuraminate  (extracellular)
   Genes: NEU3

111. Beta-Galactosidase, Plasma Membrane, EC 3.2.1.23
   H2O + LacCer pool -> galactose + glucosylceramide pool  (extracellular)
   Genes: GLB1

112. Beta-Glucosidase, Plasma Membrane (Gba2), EC 3.2.1.45
   glucosylceramide pool + H2O -> ceramide pool + glucose  (extracellular)
   Genes: GBA2

113. Sphingomyelin Synthase 2, EC 2.7.8.27
   ceramide pool + PC-LD pool -> 1,2-diacylglycerol-LD-PC pool + SM pool  (extracellular)
   Genes: SGMS2

114. Alpha-N-Acetylneuraminate Alpha-2, 8-Sialyltransferase, EC 2.4.3.-
   CMP-N-acetylneuraminate + GM3 -> CMP + GD3 + H+  (extracellular)
   Genes: ST8SIA4
   MetaNetX MNXR104578

115. Sialidase, Plasma Membrane (Neu3), EC 3.2.1.18
   GD3 + H2O -> GM3 + N-acetylneuraminate  (extracellular)
   Genes: NEU3
   MetaNetX MNXR159773

116. Sialidase, Nucleus (Neu3 Or Neu1), EC 3.2.1.18
   GD1a + H2O -> N-acetylneuraminate + Ganglioside Gm1  (nucleus)
   Genes: NEU3 or NEU1

117. Sphingosine Kinase 2, EC 2.7.1.91
   ATP + sphingosine -> ADP + H+ + sphingosine-1-phosphate  (nucleus)
   Genes: SPHK2
   Rhea 35847; KEGG R01926; MetaNetX MNXR195578

118. Sphingosine Kinase 2, EC 2.7.1.91
   ATP + sphinganine -> ADP + H+ + sphinganine-1-phosphate  (nucleus)
   Genes: SPHK2
   Rhea 15465; KEGG R02976; MetaNetX MNXR188848

119. acyl-CoA:sphingosine N-acyltransferase, EC 3.5.1.23
   ceramide pool + CoA + H+ -> sphingosine + acyl-CoA pool  (Golgi apparatus)
   Genes: ASAH1 or ACER1 or ACER2 or ASAH2
   Evidence: PMID 16940153
   KEGG R01496

120. ceramide:phosphatidylcholine cholinephosphotransferase, EC 2.7.8.27
   ceramide pool + PC-LD pool -> 1,2-diacylglycerol-LD-PC pool + SM pool  (Golgi apparatus)
   Genes: SGMS2 or SGMS1
   Evidence: PMID 17449912, 14976195, 14685263, 4339164, 4817756
   KEGG R08969

121. Sphingomyelin cholinephosphohydrolase, EC 3.1.4.12
   H2O + SM pool -> ceramide pool + H+ + phosphocholine  (Golgi apparatus)
   Genes: SMPD3
   KEGG R02541; MetaNetX MNXR104449

122. Sphingomyelin Synthase, EC 2.7.8.27
   ceramide pool + PC-LD pool -> 1,2-diacylglycerol-LD-PC pool + SM pool  (nucleus)

123. Neutral Sphingomyelinase, EC 3.1.4.12
   H2O + SM pool -> ceramide pool + H+ + phosphocholine  (nucleus)
   Genes: SMPD3